Organism: Homo sapiens

Receptors in cell-cell communication lists:
1. [this ligand] (Protocadherin beta-14): listed by CellChatDB v2, ConnectomeDB2025; PCDH signalling; cell-cell contact; inferred from the human pair; PMID 35253643, 32694982, 25171406

Ligand: PCDHB14
Protein name: Protocadherin beta-14